TNFAIP8 (tumor necrosis factor, alpha-induced protein 8)
Signalling relations curated in SPIKE. Organism: Homo sapiens.

- Interacts with: PTP4A2 (Y2H) [PMID 17145710, 17353931]; FLNC (Y2H) [PMID 17145710, 17353931]; PTP4A1 (Y2H) [PMID 17145710, 17353931]; MED4 (IP) [PMID 16189514]